AGBL3 (Homo sapiens): relations recorded in Comparative Toxicogenomics Database
Pathway Commons computed the links between genes from records about chemicals. Many just mean that two genes share a chemical or a treatment in the cited papers.

AGBL3 has its expression controlled by NOG [PMID 27188386].
AGBL3 is affected by N(alpha)-methyl-L-tryptophan [PMID 22595364, 31054353]; Vincristine [PMID 23649840]; aflatoxin B1 [PMID 30157460]; benzo[a]pyrene [PMID 27901495]; clothianidin [PMID 31626844]; dorsomorphin [PMID 27188386]; formaldehyde [PMID 23649840]; methylmercury chloride [PMID 28001369]; nickel atom [PMID 24768652]; niclosamide [PMID 36318118]; trichostatin A [PMID 26272509, 27188386]; valproic acid [PMID 23179753, 24383497, 26272509, 27188386, 28001369].